Reaction: 1-Dihomo-Linolenoylglycerophosphoethanolamine (20:3, Delta 8, 11, 14) [side 1] = 1-Dihomo-Linolenoylglycerophosphoethanolamine (20:3, Delta 8, 11, 14) [side 2]
Mass and charge balanced. Transport between compartments.
Compounds:
- 1-Dihomo-Linolenoylglycerophosphoethanolamine (20:3, Delta 8, 11, 14) (MNXM744828; biggM:pedh203_hs), C25H46NO7P, charge 0, SMILES CCCCC/C=C\C/C=C\C/C=C\CCCCCCC(=O)OCC(O)COP(=O)([O-])OCC[NH3+]

The same reaction in each source database:
- BiGG: 1-Dihomo-Linolenoylglycerophosphoethanolamine (20:3, Delta 8, 11, 14) [model boundary] = 1-Dihomo-Linolenoylglycerophosphoethanolamine (20:3, Delta 8, 11, 14) [extracellular]
- BiGG: 1-Dihomo-Linolenoylglycerophosphoethanolamine (20:3, Delta 8, 11, 14) [cytosol] = 1-Dihomo-Linolenoylglycerophosphoethanolamine (20:3, Delta 8, 11, 14) [extracellular]

Names: Exchange of 1-Dihomo-Linolenoylglycerophosphoethanolamine (20:3, Delta 8, 11, 14); Transport of 1-Dihomo-Linolenoylglycerophosphoethanolamine (20:3, Delta 8, 11, 14), Vescicular

Source identifiers: BiGG EX_pedh203_hs_e, BiGG PEDH203_HSt1e
MetaNetX MNXR157005
